Organism: Homo sapiens
Source: HGNC, mainclass

Members (6):
- FAM20A, FAM20B, FAM20C, FJX1, GASK1A, GASK1B

Category: Golgi associated kinase family